MNXR193032: thiocyanate desulfurase

Reaction: sulfur (MNXM1107418) + 2 H(+) (MNXM1) + cyanate (MNXM727224) + 2 a reduced c-type cytochrome (MNXM731959) = thiocyanate (MNXM1363636) + 2 an oxidized c-type cytochrome (MNXM230) + H2O (WATER)
Mass and charge balanced.
Compounds:
- sulfur (MNXM1107418; chebi:26833), S, charge 0, SMILES S
- H(+) (MNXM1; mnx:PROTON), H, charge 1, SMILES [H+]
- cyanate (MNXM727224; chebi:29195), CNO, charge -1, SMILES N#C[O-]
- a reduced c-type cytochrome (MNXM731959; metacycM:Cytochromes-C-Reduced), C34H32FeN4O4S2*2, charge -2, SMILES [*]SC(C)C1=C(C)C2=CC3=C(C(C)S[*])C(C)=C4C=C5C(C)=C(CCC(=O)[O-])C6=[N+]5[Fe-2]5(N7C(=CC1=[N+]25)C(C)=C(CCC(=O)[O-])C7=C6)N43
- thiocyanate (MNXM1363636; chebi:18022), CNS, charge -1, SMILES N#C[S-]
- an oxidized c-type cytochrome (MNXM230; metacycM:Cytochromes-C-Oxidized), C34H32FeN4O4S2*2, charge -1, SMILES [*]SC(C)C1=C(C)C2=CC3=C(C(C)S[*])C(C)=C4C=C5C(C)=C(CCC(=O)[O-])C6=[N+]5[Fe-]5(N7C(=CC1=[N+]25)C(C)=C(CCC(=O)[O-])C7=C6)N43
- H2O (WATER; mnx:WATER), H2O, charge 0, SMILES [H]O[H]
EC numbers: 1.8.2.7 (thiocyanate desulfurase)

The same reaction in each source database:
- MetaCyc RXN-21312: thiocyanate + H2O + 2 an oxidized c-type cytochrome => cyanate + sulfur(0) + 2 a reduced c-type cytochrome + 2 H+
